# UDP-D-galactose + Paragloboside <=> UDP + IV4Gala-nLc4-Cer
KEGG reaction R11375

Equation
UDP-D-galactose + Paragloboside <=> UDP + IV4Gala-nLc4-Cer

Pathways
* Glycosphingolipid biosynthesis - lacto and neolacto series (map00601)
* Metabolic pathways (map01100)

Enzymes
* lactosylceramide 4-alpha-galactosyltransferase (EC 2.4.1.228)

Orthologs
* lactosylceramide 4-alpha-galactosyltransferase (A4GALT, K01988): human A4GALT; Arabidopsis AT1G61050, AT2G38150, AT2G38152, AT3G09020, AT5G01250
